MIBiG BGC0000560: subtilomycin

Organism: Bacillus subtilis (NCBI taxon 1423)
Biosynthetic class: ribosomal, RiPP (RiPP type Lanthipeptide)
Locus: JX912247.1
Annotation: completeness complete, quality questionable.

Compounds
- subtilomycin: bioactivity: antibacterial, antifungal

Genes, in cluster order
- subA (AGL93171.1; 56 aa, + strand): lantibiotic peptide. predicted role: biosynthetic, additional; domains Antimicr18
- subP (AGL93172.1; 324 aa, + strand): subtilisin-like protease. predicted role: biosynthetic, additional; domains Peptidase_S8
- subB (AGL93173.1; 1036 aa, + strand): lanthionine synthetase B-like protein. predicted role: biosynthetic; domains Lant_dehydr_N, Lanthipeptide_LanB_RRE, Lant_dehydr_C
- subC (AGL93174.1; 440 aa, + strand): lanthionine synthetase C-like protein. predicted role: biosynthetic; domains LANC_like
- subI (AGL93175.1; 196 aa, + strand): hypothetical protein
- subT (AGL93176.1; 585 aa, + strand): ABC transporter ATP-binding protein. predicted role: transport

References: PMID 23736764, PMID 21985154